TyrR regulon
Vibrio splendidus LGP32, RegPrecise 3

Biological process: Aromatic amino acid metabolism
Effector: Tyrosine; Phenylalanine
Regulator family: TyrR
Regulator locus tag: VS_1793
Regulog: TyrR - Vibrionales
Regulator type: Transcription factor
Regulation mode: activator (repressor)
Size: 13 genes in 8 operons
Method: comparative genomics reconstruction; positions are relative to the first gene's start codon

Regulated operons:
Operon tyrP
  Sites: CTGTACATATTAATATACAG at -163 (score 5.1); GTGGATATTTTTAATTACAT at -144 (score 4.5)
  tyrP (VS_II0802): tyrosine-specific transport protein
Operon aroF-tyrA
  Sites: GTGTAAACTTAAATTTACAC at -135 (score 6.2); GTGTAAAAATAAATATACAG at -28 (score 6)
  aroF (VS_0547): 2-keto-3-deoxy-D-arabino-heptulosonate-7-phosphate synthase (EC 2.5.1.54)
  tyrA (VS_0548): Chorismate mutase I (EC 5.4.99.5) / Cyclohexadienyl dehydrogenase (EC 1.3.1.12)(EC 1.3.1.43)
Operon acsA
  Site: GTGTAACATTTTATTTACAC at -112 (score 5.6)
  acsA (VS_II1510): Acetoacetyl-CoA synthetase (EC 6.2.1.16)
Operon phhA-phhB
  Site: GTGTAAATAAAATGTTACAC at -107 (score 6.5)
  phhA (VS_II1509): Phenylalanine-4-hydroxylase (EC 1.14.16.1)
  phhB (VS_II1508): Pterin-4-alpha-carbinolamine dehydratase (EC 4.2.1.96)
Operon hpd-hmgA-hmgC-hmgB
  Site: GTGTAACAAATATTTTACAA at -146 (score 5.4)
  hpd (VS_II1521): 4-hydroxyphenylpyruvate dioxygenase (EC 1.13.11.27)
  hmgA (VS_II1520): Homogentisate 1,2-dioxygenase (EC 1.13.11.5)
  hmgC (VS_II1519): Fumarylacetoacetase (EC 3.7.1.2)
  hmgB (VS_II1518): Maleylacetoacetate isomerase (EC 5.2.1.2)
Operon COG0733
  Site: GTGTAAATTATTATATACAC at -87 (score 5.9)
  COG0733 (VS_1980): Predicted 4-Hydroxyphenylpyruvate transporter, SNF family
Operon aroG
  Site: GTGTAAATAATGTTATACGG at -190 (score 5.1)
  aroG (VS_II0387): 2-keto-3-deoxy-D-arabino-heptulosonate-7-phosphate synthase I alpha (EC 2.5.1.54)
Operon tyrR
  Site: GAGTAAACATATGTTTACTC at -93 (score 4.9)
  tyrR (VS_1793): Transcriptional regulator of aromatic amino acid biosynthesis
